MIR7-2 (Homo sapiens): relations recorded in Comparative Toxicogenomics Database

MIR7-2 is affected by benzo[a]pyrene [PMID 27901495]; sodium arsenite [PMID 34032870].